Pathway figure: Activation of the KEAP1/NRF2 pathway by PEDs (PED 1, CA; PED 2, ZO)
Paper: Recent advances in understanding NRF2 as a druggable target: development of pro-electrophilic and non-covalent NRF2 activators to overcome systemic side effects of electrophilic drugs like dimethyl fumarate. Takumi Satoh, et al. F1000Res. 2017;6:2138. PMC5730864, F3
Text mining of the figure suggests these Mus musculus genes: Ped, oh, Keap1, Hc

Caption: The PED compounds CA (with adjacent or “ ortho-” position hydroxyl groups) , , , and ZO (with hydroxyl groups located directly across the ring, in the “ para-” position) , become oxidized to the electrophilic quinone form. CA and ZO quinones undergo nucleophilic attack by a critical KEAP1 cysteine thiol. The reaction forms a KEAP1-CA or KEAP1-ZO adduct. This results in release of NRF2 from KEAP1/NRF2 complexes, accumulation of NRF2 in the nucleus, and subsequent transcriptional activation of phase II enzymes , . Phase II anti-oxidant and anti-inflammatory enzymes reduce reactive oxygen species and thus improve the resilience of neurons. Importantly, the oxidation of hydroquinone (PED) to quinone (EP) is triggered by oxidative stress, which is then combatted by this transcriptional activity, as described in the text , . CA, carnosic acid; EP, electrophile; KEAP1, Kelch-like ECH-associated protein 1; NRF2, nuclear factor erythroid 2-related factor 2; PD, Parkinson’s disease; PED, pro-electrophilic drug; ZO, zonarol.
